Organism: Klebsiella pneumoniae subsp. pneumoniae (strain ATCC 700721 / MGH 78578)

Member: Phospho-N-acetylmuramoyl-pentapeptide-transferase, gene mraY (KPN78578_00900), UniProt A6T4N0, EC 2.7.8.13
  UDP-N-acetyl-alpha-D-muramoyl-L-alanyl-gamma-D-glutamyl-meso-2,6-diaminopimeloyl-D-alanyl-D-alanine + di-trans,octa-cis-undecaprenyl phosphate = di-trans,octa-cis-undecaprenyl diphospho-N-acetyl-alpha-D-muramoyl-L-alanyl-D-glutamyl-meso-2,6-diaminopimeloyl-D-alanyl-D-alanine + UMP [RHEA:28386]
  Cofactors: Mg(2+)
  Location: Cell inner membrane; Multi-pass membrane protein
  Function: Catalyzes the initial step of the lipid cycle reactions in the biosynthesis of the cell wall peptidoglycan: transfers peptidoglycan precursor phospho-MurNAc-pentapeptide from UDP-MurNAc-pentapeptide onto the lipid carrier undecaprenyl phosphate, yielding undecaprenyl-pyrophosphoryl-MurNAc-pentapeptide, known as lipid I.
  Evidence for the pathway: by sequence model
Member: UDP-N-acetylglucosamine 1-carboxyvinyltransferase, gene murA (KPN78578_35680), UniProt A6TEK8, EC 2.5.1.7
  phosphoenolpyruvate + UDP-N-acetyl-alpha-D-glucosamine = UDP-N-acetyl-3-O-(1-carboxyvinyl)-alpha-D-glucosamine + phosphate [RHEA:18681]
  Location: Cytoplasm
  Evidence for the pathway: by sequence model
Member: UDP-N-acetylmuramate--L-alanine ligase, gene murC (KPN78578_00940), UniProt A6T4N4, EC 6.3.2.8
  UDP-N-acetyl-alpha-D-muramate + L-alanine + ATP = UDP-N-acetyl-alpha-D-muramoyl-L-alanine + ADP + phosphate + H(+) [RHEA:23372]
  Location: Cytoplasm
  Evidence for the pathway: by sequence model
Member: UDP-N-acetylglucosamine--N-acetylmuramyl-(pentapeptide) pyrophosphoryl-undecaprenol N-acetylglucosamine transferase, gene murG (KPN78578_00930), UniProt A6T4N3, EC 2.4.1.227
  di-trans,octa-cis-undecaprenyl diphospho-N-acetyl-alpha-D-muramoyl-L-alanyl-D-glutamyl-meso-2,6-diaminopimeloyl-D-alanyl-D-alanine + UDP-N-acetyl-alpha-D-glucosamine = di-trans,octa-cis-undecaprenyl diphospho-[N-acetyl-alpha-D-glucosaminyl-(1->4)]-N-acetyl-alpha-D-muramoyl-L-alanyl-D-glutamyl-meso-2,6-diaminopimeloyl-D-alanyl-D-alanine + UDP + H(+) [RHEA:31227]
  Location: Cell inner membrane; Peripheral membrane protein; Cytoplasmic side
  Function: Cell wall formation. Catalyzes the transfer of a GlcNAc subunit on undecaprenyl-pyrophosphoryl-MurNAc-pentapeptide (lipid intermediate I) to form undecaprenyl-pyrophosphoryl-MurNAc-(pentapeptide)GlcNAc (lipid intermediate II).
  Evidence for the pathway: by sequence model

Pathway: peptidoglycan biosynthesis (cell wall biogenesis) in Klebsiella pneumoniae subsp. pneumoniae (strain ATCC 700721 / MGH 78578).
